# Trpv5
Organism: Mus musculus
Protein name: Transient receptor potential cation channel subfamily V member 5

Ligands in cell-cell communication lists:
- S100a10 (Protein S100-A10): listed by CellTalkDB; PMID 12660155, 20093725